hdac10 (ZFIN:ZDB-GENE-030131-5464)
GO-CAM causal activity model. Organism: Danio rerio.

Annotated activities:
- hdac10 has deacetylase activity; input polyamine macromolecule [direct assay: PMID 28516954]
- hdac10 has deacetylase activity; input spermidine [direct assay: PMID 28516954]
- hdac10 has deacetylase activity; input acetylspermidine [direct assay: PMID 28516954]
- hdac10 has not protein lysine deacetylase activity [direct assay: PMID 28516954]
- hdac10 has zinc ion binding [direct assay: PMID 28516954]
Other statements:
- hdac10 (located in cytoplasm) [sequence similarity: PMID 28516954]